SEED subsystem: CBSS-323097.3.peg.2594

Functional roles, each with the reactions it catalyses.

Guanylate kinase (EC 2.7.4.8)
  ATP + GMP <=> ADP + GDP (rxn00239)
  ATP + dGMP <=> ADP + dGDP (rxn01509)
  dATP + GMP <=> GDP + dADP (rxn09562)

Class: Clustering-based subsystems